Pathway figure: Direct Control of SPEECHLESS by PIF4 in the High-Temperature Response of Stomatal Development
Paper: Direct Control of SPEECHLESS by PIF4 in the High-Temperature Response of Stomatal Development. On Sun Lau, et al. Curr Biol. ;28(8):1273-1280.e3. PMC5931714, F4
Possible Homo sapiens genes, matched automatically to the figure's text: ICE1

Caption: (A) ChIP-seq profile of SPCH binding at the PIF4 locus. Data are derived from [].(B) Expression changes of the indicated genes upon dexamethasone (DEX) induction (12 hr) of GR-SPCH1-4A in leaf epidermis derived from RNA-seq analysis.(C) Model of the regulatory interplay between SPCH and PIF4 in the high-temperature regulation of stomatal development. At high temperature, PIF4 is induced and accumulates in the stomatal precursors, where it binds and represses SPCH to inhibit activity of the stomatal lineage. In the few cells where SPCH accumulates, it negatively feeds back on PIF4 through direct binding of PIF4’s promoter, enabling SPCH to accumulate sufficiently to ensure stomatal cell fate. Other environmental signals, such as osmotic stress, influence SPCH at the protein level through the MAPK pathway (not shown).See also .
